Caption: BRAF (V600E) mediates immune suppression and evasion through multiple mechanisms in melanoma. The acquisition of a somatic BRAF(V600E) mutation is an early event during melanomagenesis and leads to constitutive activation of the MAPK signaling pathway. This promotes: (1) Increased internalization and endosomal sequestration of HLA class I molecules, directly reducing surface expression and tumor-cell recognition by cytotoxic T cells; (2) Upregulation of chemokines CXCL8, CCL2, and IL-1, which can attract myeloid cell subsets including monocytes and tumor-associated macrophages, as well as tumor-associated fibroblasts (TAFs) into the tumor microenvironment (TME); (3) Transcription and expression of IL-1α/β, IL-6, and VEGF, which can condition the cells of the TME. IL-1α/β production by tumor cells can promote T-cell suppression by inducing the expression of programmed death (PD)-1 ligands PD-L1 and PD-L2 on TAFs, in addition to increasing COX-2 transcription and PGE2 upregulation. VEGF can inhibit myeloid cell maturation, in addition to directly promoting the functional inhibition of T cells through VEGFR2.
Paper: Trouble at the core: BRAF(V600E) drives multiple modes of T-cell suppression in melanoma. Sherille D. Bradley, et al. Oncoimmunology. 2016 Feb;5(2):e1078966. PMC4801458, F1
Pathway figure: BRAF (V600E) mediates immune suppression and evasion through multiple mechanisms in melanoma
